Isogloboside SO3-Gal-iGb4Cer (t18:0)
====================================

SwissLipids class SLM:000758290.
Synonyms: SO3-3beta-D-Gal-(1->3)-beta-D-GalNAc-(1->3)-alpha-D-Gal-(1->3)-beta-D-Gal-(1->4)-beta-D-Glc-(1<->1')-ceramide(t18:0)
Parent class: Isogloboside SO3-Gal-iGb4Cer
Formula: C51H90N2O32SR
SMILES: O([C@@H]1[C@H](O[C@@H](OC[C@@H]([C@@H]([C@@H](CCCCCCCCCCCCCC)O)O)NC(=O)*)[C@@H]([C@H]1O)O)CO)[C@@H]2O[C@@H]([C@@H]([C@@H]([C@H]2O)O[C@H]3O[C@@H]([C@@H]([C@@H]([C@H]3O)O[C@H]4[C@@H]([C@H]([C@H]([C@@H](CO)O4)O)O[C@H]5[C@@H]([C@H]([C@H]([C@@H](CO)O5)O)OS(=O)(=O)[O-])O)NC(C)=O)O)CO)O)CO
ChEBI: CHEBI:141167
Lipid structures in the class: 85